Pathway figure: Stomatogastric nervous system in the crab Cancer borealis
Paper: Similarities and differences in circuit responses to applied Gly1-SIFamide and peptidergic (Gly1-SIFamide) neuron stimulation. Dawn M. Blitz, et al. J Neurophysiol. 2019 Mar 1;121(3):950-972. PMC6520624, F1

Caption: Schematic representation of the stomatogastric nervous system in the crab Cancer borealis. A: schematic of the stomatogastric nervous system, including the projection pathway of the bilaterally paired projection neuron MCN5. Electrodes indicate recording locations from the MCN5 soma in the CoG (MCN5CoG) or its axon near the entrance to the STG (MCN5STG). Circles on nerves indicate recording sites for traces shown in later figures. Breaks in inferior and superior oesophageal nerves (ion, son) indicate where nerves were bisected for bath-application experiments. B: schematic of the gastric mill and pyloric circuits in C. borealis. There are eight gastric mill circuit neuron types, one of which is present as four apparently equivalent copies (GM neurons). This includes seven motor neurons and a single interneuron (Int1). There are seven pyloric circuit neuron types, including six motor neurons and one interneuron (AB). Three of these neuron types are present as multiple, apparently equivalent copies (PD: 2; LPG: 2; PY: 5). These neurons exhibit pyloric rhythm-timed activity (red), gastric mill rhythm-timed activity (blue), or a combination of pyloric- and gastric mill rhythm-timed activity (purple). Both panels are modified, with permission, from ).
